Curated chemical-gene interactions, Comparative Toxicogenomics Database
Organism: Salmo salar

Effects on cell and tissue processes:
- [Dichlorodiphenyl Dichloroethylene affects lipid metabolic process] which results in decreased abundance of the compound, in Hepatocytes, Cells, Cultured (PMID 29148584)

Compound: Mevalonic Acid (MeSH D008798)
